Curated chemical-gene interactions, Comparative Toxicogenomics Database
Organism: Rattus norvegicus

The compound results in increased expression of protein:
- Mki67 (PMID 31678612)

Interactions in context:
- [Nicotine results in increased abundance of the compound] which results in increased expression of CD68 mRNA (PMID 29617909)
- [Nicotine results in increased abundance of the compound] which results in increased expression of CEBPA protein (PMID 29617909)
- [Nicotine results in increased abundance of the compound] which results in increased expression of CEBPB mRNA (PMID 29617909)
- CYP2B1 protein results in increased abundance of the compound (PMID 10799646)
- [Nicotine results in increased expression of CYP2B1 protein] which results in increased abundance of the compound (PMID 10799646)
- [Nicotine results in increased abundance of the compound] which results in increased expression of IL1B mRNA (PMID 29617909)
- [Nicotine results in increased abundance of the compound] which results in increased expression of IL6 mRNA (PMID 29617909)
- [Nicotine results in increased abundance of the compound] which results in increased expression of PNPLA2 mRNA (PMID 29617909)
- [Nicotine results in increased abundance of the compound] which results in increased expression of PNPLA2 protein (PMID 29617909)
- [Nicotine results in increased abundance of the compound] which results in increased expression of SOD1 mRNA (PMID 29617909)
- [Nicotine results in increased abundance of the compound] which results in increased expression of SOD1 protein (PMID 29617909)
- [Nicotine results in increased abundance of the compound] which results in increased expression of SOD2 protein (PMID 29617909)
- [Nicotine results in increased abundance of the compound] which results in increased expression of SREBF1 mRNA (PMID 29617909)
- [Nicotine results in increased abundance of the compound] which results in increased expression of TNF mRNA (PMID 29617909)

Effects on cell and tissue processes:
- [Nicotine results in increased abundance of the compound] which results in increased negative regulation of cell size, in Gonads, Adipose Tissue, White, Adipocytes (PMID 29617909)
- [Nicotine results in increased abundance of the compound] which results in increased positive regulation of cytokine production involved in inflammatory response, in Gonads, Adipose Tissue, White (PMID 29617909)
- [Nicotine results in increased abundance of the compound] which affects regulation of lipid storage, in Gonads, Adipose Tissue, White (PMID 29617909)
- [Tobacco Smoke Pollution results in increased xenobiotic metabolic process] which results in increased abundance of the compound, in Plasma (PMID 27818348)

Compound: Cotinine (MeSH D003367)
